A biochemical reaction

Equation
S-Adenosyl-L-methionine + trans-Aconitate <=> S-Adenosyl-L-homocysteine + (E)-3-(Methoxycarbonyl)pent-2-enedioate

Compounds
- S-Adenosyl-L-methionine (C00019, C15H22N6O5S)
- S-Adenosyl-L-homocysteine (C00021, C14H20N6O5S)
- trans-Aconitate (C02341, C6H6O6)
- (E)-3-(Methoxycarbonyl)pent-2-enedioate (C11514, C7H8O6)

Substrate-product pairs
- S-Adenosyl-L-methionine / S-Adenosyl-L-homocysteine (RC00003)
- trans-Aconitate / (E)-3-(Methoxycarbonyl)pent-2-enedioate (RC00460)

Name of this reaction: S-adenosyl-L-methionine:(E)-prop-1-ene-1,2,3-tricarboxylate 2'-O-methyltransferase
KEGG reaction R05763

Enzymes
- trans-aconitate 2-methyltransferase (EC 2.1.1.144)

Cross-references
- RHEA: 14972
